3-(4-(4-((1-(2-chlorophenyl)ethoxy)carbonyl amino)-3-methyl-5-isoxazolyl) benzylsulfanyl) propanoic acid
Homo sapiens, Comparative Toxicogenomics Database, MeSH C477898

Interactions in context:
- 3-(4-(4-((1-(2-chlorophenyl)ethoxy)carbonyl amino)-3-methyl-5-isoxazolyl) benzylsulfanyl) propanoic acid inhibits the reaction [[KITLG protein co-treated with EPO protein] results in increased expression of GYPA mRNA] (PMID 21915944)
- 3-(4-(4-((1-(2-chlorophenyl)ethoxy)carbonyl amino)-3-methyl-5-isoxazolyl) benzylsulfanyl) propanoic acid inhibits the reaction [[KITLG protein co-treated with EPO protein] results in increased expression of GYPA protein] (PMID 21915944)
- 3-(4-(4-((1-(2-chlorophenyl)ethoxy)carbonyl amino)-3-methyl-5-isoxazolyl) benzylsulfanyl) propanoic acid inhibits the reaction [[KITLG protein co-treated with EPO protein] results in increased expression of TFRC mRNA] (PMID 21915944)
- 3-(4-(4-((1-(2-chlorophenyl)ethoxy)carbonyl amino)-3-methyl-5-isoxazolyl) benzylsulfanyl) propanoic acid inhibits the reaction [[KITLG protein co-treated with EPO protein] results in increased expression of TFRC protein] (PMID 21915944)

Effects on cell and tissue processes:
- 3-(4-(4-((1-(2-chlorophenyl)ethoxy)carbonyl amino)-3-methyl-5-isoxazolyl) benzylsulfanyl) propanoic acid inhibits the reaction [[KITLG protein co-treated with EPO protein] results in increased erythrocyte differentiation], in Erythroblasts, Cells, Cultured (PMID 21915944)
- 3-(4-(4-((1-(2-chlorophenyl)ethoxy)carbonyl amino)-3-methyl-5-isoxazolyl) benzylsulfanyl) propanoic acid inhibits the reaction [1-oleoyl lysophosphatidylcholine results in increased positive regulation of cell population proliferation], in Mammary Glands, Human, Cell Line, Tumor (PMID 29454887)
- 3-(4-(4-((1-(2-chlorophenyl)ethoxy)carbonyl amino)-3-methyl-5-isoxazolyl) benzylsulfanyl) propanoic acid inhibits the reaction [[KITLG protein co-treated with EPO protein] results in increased positive regulation of cell population proliferation], in Erythroblasts, Cells, Cultured (PMID 21915944)
- 3-(4-(4-((1-(2-chlorophenyl)ethoxy)carbonyl amino)-3-methyl-5-isoxazolyl) benzylsulfanyl) propanoic acid inhibits the reaction [lysophosphatidic acid results in increased positive regulation of cell population proliferation], in Mammary Glands, Human, Cell Line, Tumor (PMID 29454887)
- 3-(4-(4-((1-(2-chlorophenyl)ethoxy)carbonyl amino)-3-methyl-5-isoxazolyl) benzylsulfanyl) propanoic acid inhibits the reaction [[KITLG protein co-treated with EPO protein] results in increased positive regulation of protein import into nucleus], in Erythroblasts, Cells, Cultured (PMID 21915944)
- 3-(4-(4-((1-(2-chlorophenyl)ethoxy)carbonyl amino)-3-methyl-5-isoxazolyl) benzylsulfanyl) propanoic acid inhibits the reaction [[[KITLG protein co-treated with EPO protein] results in increased positive regulation of protein import into nucleus] which affects the localization of CTNNB1 protein], in Erythroblasts, Cells, Cultured (PMID 21915944)
